Target: TNFRSF14
Organism: Homo sapiens
Identifier: Q92956
Protein name: Tumor necrosis factor receptor superfamily member 14

Regulation collected from pathway and interaction resources:
1. TNFSF14 (Tumor necrosis factor ligand superfamily member 14) activates TNFRSF14 [CellCall, CellChatDB, CellPhoneDB, CellTalkDB, DLRP, EMBRACE, Fantom5, Guide2Pharma, HINT, HPMR, HPRD, ICELLNET, InnateDB, IntAct, KEGG, KEGG-MEDICUS, Kirouac2010, Lit-BM-17, Ramilowski2015, SIGNOR, SPIKE, STRING, Wang, connectomeDB2020, iTALK, scConnect; PMID 10894944, 11390428, 9462508, 10799510, 26977880, 34709351, 11239407, 11164894, 10318773, 16189514]
2. BTLA (B- and T-lymphocyte attenuator) acts on TNFRSF14 [CellChatDB, CellPhoneDB, CellTalkDB, Fantom5, Guide2Pharma, HINT, HPRD, ICELLNET, Lit-BM-17, Ramilowski2015, STRING, UniProt, connectomeDB2020, iTALK, scConnect; PMID 21941365, 22437870, 15568026, 16169851, 21982860, 12796776]
3. LTA (Lymphotoxin-alpha) activates TNFRSF14 [CellCall, CellChatDB, CellPhoneDB, CellTalkDB, DLRP, EMBRACE, Fantom5, Guide2Pharma, HPRD, ICELLNET, InnateDB, KEGG, Ramilowski2015, SPIKE, UniProt, Wang, connectomeDB2020, iTALK, scConnect; PMID 9153189, 9462508, 7995952, 11164894, 946, 16189514]
4. CD160 (CD160 antigen) acts on TNFRSF14 [CellChatDB, CellPhoneDB, CellTalkDB, ICELLNET, LRdb, Lit-BM-17, connectomeDB2020; PMID 18193050, 21959263, 30885361, 21982860]
5. FCAR (Immunoglobulin alpha Fc receptor) acts on TNFRSF14 [Cellinker; PMID 32589946]
6. TNFSF13 (Tumor necrosis factor ligand superfamily member 13) acts on TNFRSF14 [CellTalkDB, Cellinker, Fantom5, HPRD, Ramilowski2015, connectomeDB2020, iTALK; PMID 10706119]
7. Signalling regulators without a cited paper, each activates TNFRSF14: IFNG, NECTIN1 [Wang]
8. NFIA (Nuclear factor 1 A-type) induces transcription of TNFRSF14 [GOA; PMID 17010934]
9. SMARCA4 (SWI/SNF-related matrix-associated actin-dependent regulator of chromatin subfamily A member 4) regulates transcription of TNFRSF14 [PAZAR; PMID 19505939]
10. Binding partners, no direction known: CHD3 [HPRD, SPIKE; PMID 16169070]; HDAC3 [HPRD, SPIKE; PMID 11463856, 16189514]; NRIP1 [HPRD, SPIKE; PMID 9774688, 16189514]; TNFRSF14 [HINT, HPRD; PMID 16169851, 34709351, 12093804]; TRAF1 [HPRD, SPIKE; PMID 9162022, 16713569]; TRAF3 [HPRD, SPIKE; PMID 9162022, 17145710]; VIM [HPRD, SPIKE; PMID 16169070]

Intercellular roles and location: adhesion, cell adhesion, cell surface, cell surface ligand, extracellular, intracellular, plasma membrane, plasma membrane transmembrane, receptor, transmembrane, transmembrane predicted